SK&F 104078
Oryctolagus cuniculus, Comparative Toxicogenomics Database, MeSH C054935

Interactions in context:
- SK&F 104078 binds to and results in decreased activity of ADRA2A protein (PMID 8397342)
